Ortholog: solute carrier family 31 (copper transporter), member 1
KEGG ortholog K14686
Symbol: SLC31A1, CTR1

## Pathways
Platinum drug resistance (map01524)
Mineral absorption (map04978)

## Diseases
Neurodegeneration and seizures due to copper transport defect (H02736)

## Functional classification
KEGG Orthology (KO) > Brite Hierarchies > Protein families: signaling and cellular processes > Transporters
Transporters > Solute carrier family (SLC) > SLC31: Copper transporter

## Genes in model organisms
Homo sapiens (human): SLC31A1
Mus musculus (house mouse): Slc31a1
Drosophila melanogaster (fruit fly): Ctr1C, Ctr1A, Ctr1B
Caenorhabditis elegans (nematode): F27C1.2, F31E8.4, F58G6.7, Y58A7A.1
Saccharomyces cerevisiae (budding yeast): CTR2, CTR3, CTR1
Arabidopsis thaliana (thale cress): COPT6, COPT2, COPT5, COPT1, COPT3
Rattus norvegicus (rat): Slc31a1
Danio rerio (zebrafish): slc31a1
Schizosaccharomyces pombe (fission yeast): ctr4, ctr6, ctr5
Oryza sativa japonica (Japanese rice): COPT5.2, COPT1, COPT2, COPT5.1

## Cross-references
GO: 0005375
TC: 1.A.56.1

## References
Zhou B and Gitschier J. hCTR1: a human gene for copper uptake identified by complementation in yeast. Proc Natl Acad Sci U S A 94:7481-6 (1997) PMID:9207117
Nose Y et al. Ctr1 is an apical copper transporter in mammalian intestinal epithelial cells in vivo that is controlled at the level of protein stability. J Biol Chem 285:32385-92 (2010) doi:10.1074/jbc.M110.143826
